EC 2.1.1.63: methylated-DNA-[protein]-cysteine S-methyltransferase (BRENDA) (part 3 of 6)
Reaction: DNA (containing 4-O-methylthymine) + protein L-cysteine = DNA (without 4-O-methylthymine) + protein S-methyl-L-cysteine
Variants in Homo sapiens: C5A (mutation of Cys5 prevents the zinc-dependent alkyl transferase by N-terminal domain human AGT) [Fang 2005b]; C145A (abolishes 1,2,3,4-diepoxybutane-induced cross-linking at this site, while the formation of conjugates via neighboring Cys150 is retained) [Loeber 2006]; G156A (40% reduced ability of the protein to react with Br(CH2)2Br) [Liu 2007]; G160R (28% reduced ability of the protein to react with Br(CH2)2Br) [Liu 2007]; P140A (70% reduced ability of the protein to react with Br(CH2)2Br) [Liu 2007]; P140K (95% reduced ability of the protein to react with Br(CH2)2Br as measured by loss of activity, no change in the stability of the AGT-Cys145S-(CH2)2Br intermediate) [Liu 2007]; R128A (substantially reduced AGT-mediated increase in toxicity and the induction of mutations in Escherichia coli cells treated with Br(CH2)2Br, is able to react with Br(CH2)2Br at the Cys145 acceptor site, but the resulting AGT-Cys145S-(CH2)2Br is much less able to produce a covalent adduct with DNA) [Liu 2007]; Y114A (reduced ability of the protein to react with Br(CH2)2Br as measured by loss of activity) [Liu 2007]; Y114E (substantially reduced AGT-mediated increase in toxicity and the induction of mutations in Escherichia coli cells treated with Br(CH2)2Br) [Liu 2007]; Y158H (78% reduced ability of the protein to react with Br(CH2)2Br as measured by loss of activity, no change in the stability of the AGT-Cys145S-(CH2)2Br intermediate) [Liu 2007]; AGT mutants resistant to inactivation by N9-cyclopentyl-O6-(4-bromothenyl)guanine [Juillerat 2005]; C145A (binds to alkylated DNA in a similar manner to wild type AGT but is unable to carry out the repair transfer, expressed in Escherichia coli, this mutant increases killing and mutagenesis by N-methyl-N'-nitro-N-nitrosoguanidine) [Sabharwal 2006]; C145F (appears to cause a similar change in the AGT structure as alkylation of the active site and provides a model for detailed study of the mechanism of degradation) [Sabharwal 2006]; G160R (is as effective as wild-type in protecting cells from N-methyl-N'-nitro-N-nitrosoguanidine and N,N'-bis(2-chloroethyl)-N-nitrosourea, is strongly resistant to O6-benzylguanine) [Sabharwal 2006]; I143V/K178R (no significant effect on AGT activity, may be an increased risk for lung cancer in individuals with this change) [Sabharwal 2006]; K165R (does not abolish activity on 6-O-methylguanine but greatly reduces the ability to react with O6-benzylguanine) [Sabharwal 2006]; mutation of Arg-128 to Ala greatly reduces the ability of AGT to repair O6-methylguanine in DNA but has no effect on the alkyl transfer reaction when the free base substrate, O6-benzylguanine is used, stability of AGT is reduced by most mutations at Lys-165 [Sabharwal 2006]
Variants in Homo sapiens: P140K (stable and extremely resistant to O6-benzylguanine) [Sabharwal 2006]; Y158H (stable and extremely resistant to O6-benzylguanine) [Sabharwal 2006]; A121E (no major structural change upon energy minimization, is within the DNA binding region and may therefore affect DNA binding of MGMT) [Schwarzl 2005]; A121T (no major structural change upon energy minimization, is within the DNA binding region and may therefore affect DNA binding of MGMT) [Schwarzl 2005]; E166D (no major structural change upon energy minimization) [Schwarzl 2005]; G132R (no major structural change upon energy minimization, is within the DNA binding region and may therefore affect DNA binding of MGMT) [Schwarzl 2005]; G160R (no major structural change upon energy minimization, is in the vicinity of the active Cys145 and may cause disturbances of O6-alkyl transfer from DNA to the protein) [Schwarzl 2005]; I143V (no major structural change upon energy minimization, is in the vicinity of the active Cys145 and may cause disturbances of O6-alkyl transfer from DNA to the protein, does not affect DNA repair capacity) [Schwarzl 2005]; L84F (no major structural change upon energy minimization, may affect Zn2+ binding, does not affect DNA repair capacity) [Schwarzl 2005]; examination of the structural changes accompanying single nucleotide polymorphisms-related amino-acid changes in the MGMT protein [Schwarzl 2005]; N123V (no major structural change upon energy minimization, is within the DNA binding region and may therefore affect DNA binding of MGMT) [Schwarzl 2005]; W65C (no major structural change upon energy minimization, possibly unstable) [Schwarzl 2005]; R128G (reduces the AGT repair efficiency, no smaller effects with the O6-benzylguanine substrate than the 6-O-methylguanine) [Zang 2005]; R128L (reduces the AGT repair efficiency, smaller effects with the O6-benzylguanine substrate than the 6-O-methylguanine) [Zang 2005]; Y114F (reduces the AGT repair efficiency, smaller effects with the O6-benzylguanine substrate than the 6-O-methylguanine) [Zang 2005]; no differences in protein levels and catalytic activity of topoisomerase I between MGMT-proficient and MGMT-deficient cells from the Tet-On-inducible and small interfering RNA systems [Kuo 2006]; MGMT W145 mutant does not inhibit methyl transfer by wild-type MGMT under the assay conditions used [Pearson 2005]; A154T (ca. 4fold increased activity, AGT mutant selected using phage display) [Gronemeyer 2006]; A41D/S115T/I151N (1.6fold increased activity, AGT mutant selected using yeast three-hybrid system) [Gronemeyer 2006]
Variants in Homo sapiens: D42E/A51T/A64V/K104M (0.5fold increased activity, AGT mutant selected using yeast three-hybrid system) [Gronemeyer 2006]; D42E/P47L/V155L/K178M (1.9fold increased activity, AGT mutant selected using yeast three-hybrid system) [Gronemeyer 2006]; E110D/L120M (0.7fold increased activity, AGT mutant selected using yeast three-hybrid system) [Gronemeyer 2006]; E25K (0.7fold increased activity, AGT mutant selected using yeast three-hybrid system) [Gronemeyer 2006]; E92D/I151V/R175W (1.0fold increased activity, AGT mutant selected using yeast three-hybrid system) [Gronemeyer 2006]; F79I/V88I/F89L (0.7fold increased activity, AGT mutant selected using yeast three-hybrid system) [Gronemeyer 2006]; G122C (0.9fold increased activity, AGT mutant selected using yeast three-hybrid system) [Gronemeyer 2006]; H71Y/A154T (3.3fold increased activity, AGT mutant selected using phage display) [Gronemeyer 2006]; K104E/T127A/A154T (4.5fold increased activity, AGT mutant selected using phage display) [Gronemeyer 2006]; K107R/A154T (4.7fold increased activity, AGT mutant selected using phage display) [Gronemeyer 2006]; K8R/K104E/I151T (1.4fold increased activity, AGT mutant selected using phage display) [Gronemeyer 2006]; K8T/A51T/I112V/A154T (5.5fold increased activity, AGT mutant selected using phage display) [Gronemeyer 2006]; K8T/T127A/A154T/H174R (5.8fold increased activity, AGT mutant selected using phage display) [Gronemeyer 2006]; L33F/A68T (2.1fold increased activity, AGT mutant selected using yeast three-hybrid system) [Gronemeyer 2006]; L33F/N123Y (2.2fold increased activity, AGT mutant selected using yeast three-hybrid system) [Gronemeyer 2006]; L33F/V44A/V52A/A154T (6.1fold increased activity, AGT mutant selected using phage display) [Gronemeyer 2006]; L66M/K131R (1.5fold increased activity, AGT mutant selected using yeast three-hybrid system) [Gronemeyer 2006]; M1V/V164M (1.9fold increased activity, AGT mutant selected using phage display) [Gronemeyer 2006]; MAGT decreased activity can be restored by combination of saturation mutagenesis of residues 150-154 and 31-35 from phage display and yeast three-hybrid system selections, reveals a mutant with 17fold higher activity than MAGT and a 52fold higher activity than wild-type AGT, is the most active AGT mutant against O6-benzylguanine derivatives described so far [Gronemeyer 2006]; N123S (1.3fold increased activity, AGT mutant selected using phage display) [Gronemeyer 2006]; N150D (1.8fold increased activity, AGT mutant selected using phage display) [Gronemeyer 2006]
Variants in Homo sapiens: N157/S159/C62A/C150N/G131K/G132T/M134L/R135S/Q115S/Q116H/K125A/A127T/R128A/S151I/S152N (called MAGT with 15 different mutations in a single protein, has23fold increase in activity relative to wild-type, is resistant against N9-substituted BG derivatives used for inhibition of wild-type, shows suppressed affinity towards DNA) [Gronemeyer 2006]; Q90R/K101N/F108I/V164L (1.2fold increased activity, AGT mutant selected using yeast three-hybrid system) [Gronemeyer 2006]; R175L (0.6fold increased activity, AGT mutant selected using yeast three-hybrid system) [Gronemeyer 2006]; T11I/N67K/Q72L (1.0fold increased activity, AGT mutant selected using yeast three-hybrid system) [Gronemeyer 2006]; T127A (2.2fold increased activity, AGT mutant selected using phage display) [Gronemeyer 2006]; T38M/A41D/A64T/G173C (0.8fold increased activity, AGT mutant selected using yeast three-hybrid system) [Gronemeyer 2006]; V149I/A154T (4.5fold increased activity, AGT mutant selected using phage display) [Gronemeyer 2006]; V44G/V106A/I151T/A170T (1.4fold increased activity, AGT mutant selected using yeast three-hybrid system) [Gronemeyer 2006]; V46A/A50V/P58V/A154T (3.4fold increased activity, AGT mutant selected using phage display) [Gronemeyer 2006]; V52A/I151S/K178E (2.3fold increased activity, AGT mutant selected using phage display) [Gronemeyer 2006]; V52I/V164M (2.1fold increased activity, AGT mutant selected using yeast three-hybrid system) [Gronemeyer 2006]; G156A (mutant MGMT protein that is resistant to inactivators of the wild-type protein, used in myeloprotective gene therapy) [Verbeek 2008]; P140K (mutant MGMT protein that is resistant to inactivators of the wild-type protein, used in myeloprotective gene therapy) [Verbeek 2008]; construct human AGT-03 (where AGT sequence -V149CSSGAVGN157- is replaced with the corresponding Ogt -I143GRNGTMTG151-), exhibits enhanced DNA containing 4-O-methylthymine repair activity in vitro compared to wild type AGT [Fang 2009]; I143V (no significant association between the G allele of I143Val and cancer risk is found) [Zhong 2010]; L84F (a significant association is found between the T allele of L84F and cancer risk) [Zhong 2010]; I143V/K178R (enhanced green fluorescent protein-tagged MGMT variants exhibit nuclear localization patterns indistinguishable from wild type enzyme) [Remington 2009]; L84F (the L84F polymorphic variant of human O6-methylguanine-DNA methyltransferase alters stability in U87MG glioma cells but not temozolomide sensitivity, upon exposure to O6-benzylguanine, the L84F variant is degraded more rapidly than wild type) [Remington 2009]
Variants in Homo sapiens: L84F/I143V/K178R (enhanced green fluorescent protein-tagged MGMT variants exhibit nuclear localization patterns indistinguishable from wild type enzyme, upon exposure to O6-benzylguanine, the L84F/I143V/K178R variant is degraded more rapidly than wild type) [Remington 2009]; C145A (the active site mutant shows loss of DNA repair activity) [Thirumal Kumar 2019]; R128A (active site mutant) [Thirumal Kumar 2019]; R128G (the active site mutant shows loss of DNA repair activity) [Thirumal Kumar 2019]; R128K (active site mutant) [Thirumal Kumar 2019]; Y114A (active site mutant) [Thirumal Kumar 2019]; Y114E (the active site mutant shows loss of DNA repair activity) [Thirumal Kumar 2019]
Subunits in Homo sapiens: x * 20900, SDS-PAGE [Roy 1995]; monomer (1 * 25000, SDS-PAGE) [Koike 1990]; x * 21860, SDS-PAGE, x * 21614, sequence analysis [Rasimas 2007]; x * 24000, SDS-PAGE [Skorvaga 1998]; x * 21000, SDS-PAGE [Chahal 2012]
Molecular weight in Homo sapiens: 20900 Da (x * 20900, SDS-PAGE) [Roy 1995]; 19000 Da (gel filtration, glycerol density gradient sedimentation) [Koike 1990]; 25000 Da (1 * 25000, SDS-PAGE) [Koike 1990]; 23000 Da [Sabharwal 2006]; 21614 Da (x * 21860, SDS-PAGE, x * 21614, sequence analysis) [Rasimas 2007]; 21860 Da (x * 21860, SDS-PAGE, x * 21614, sequence analysis) [Rasimas 2007]; 51000 Da (enhanced green fluorescent protein-tagged enzyme, SDS-PAGE) [Remington 2009]; 24000 Da (x * 24000, SDS-PAGE) [Skorvaga 1998]; 21000 Da (x * 21000, SDS-PAGE) [Chahal 2012]
Temperature optimum in Homo sapiens: 37 °C [Pagani 2007, Skorvaga 1998]; 41.5 °C (hyperthermic condition) [Pagani 2007]
Thermal stability in Homo sapiens: 50 °C (20 min, 55-65% loss of activity in absence of DNA, 25-35% loss of activity in presence of DNA, 0.2 mg/ml) [Roy 1995]; 65 °C (the enzyme is inactivated after 5 min at 65°C) [Kishida 2012]
Stability in Homo sapiens: zinc provides conformational stability to hAGT that may influence its regulation [Rasimas 2003a]
Storage in Homo sapiens: -80°C [Rasimas 2007]
Cloning in Homo sapiens: expressed in Escherichia coliKT233 and in HeLa cells [Inoue 2000]; cDNA is cloned into a pET-11a plasmid and expressed in Escherichia coli [Chan 1993]; expression in CHO cells [Baumann 2004]; expression in Escherichia coli TRG8 [Liu 2004]; expression of N-hAGT and C-hAGT in Escherichia coli XL1-Blue cells. N-hAGT, C-hAGT and full length AGT expressed from the pQE-30 vector in Escherichia coli GWR-109 [Fang 2005b]; recombinant AGT and mutants expressed in Escherichia coli, pQE expression vectors for wild-type and mutant AGT production and plasmid pREP4 cotransformed into TRG8 cells to suppress basal AGT protein expression [Liu 2007]; mutants subcloned into pGEX-2T for expression as a GSTAGT fusion, or into pET15b for expression as a 6 x HisAGT fusion protein [Juillerat 2005]; expression in Escherichia coli, transgenic overexpression in mouse skin, expression in CHO cells [Sabharwal 2006]; expressed in Escherichia coli [Zang 2005]; overexpression in CHO-derived Tet-on-inducible cells, knockdown of MGMT expression with small interfering RNA in HONE-1 cells [Kuo 2006]; expression in Escherichia coli strain AB1157 and isogenic strain GWR111 [Pearson 2005]; overexpressed in Escherichia coli strain UC978 [Shibata 2006]; ligated into the pHybLex/Zeo plasmid and electroporated into Escherichia coli XL1-Blue, yielding a library of at least 320000 independent clones, genes of selected AGT mutants subcloned into the pGEX-2T plasmid, allowing for the expression of the AGT mutants as GST fusion proteins [Gronemeyer 2006]; expressed in CHO-9 cells [Quiros 2010]; expressed in Escherichia coli XL-1 Blue cells [Fang 2009]; expressed in HEK-293T cells as enhanced green fluorescent protein-tagged enzyme [Remington 2009]; expressed in U-87MG cells [Chahal 2012]
Purification in Homo sapiens: recombinant enzyme [Terashima 1997, Inoue 2000, Chan 1993]; mutants purified by either nickel or glutathione affinity chromatography [Heinis 2006]; by immobilized metal affinity chromatography [Fang 2005b]; to apparent homogeneity [Rasimas 2007]; immobilized metal affinity column chromatography [Fang 2009]; DEAE-Sepharose column chromatography [Senthong 2013]
Application in Homo sapiens: medicine (high level of enzyme in tumors and relative resistance to cyclophosphamide in lung cancer indicates that 6-O-methylguanine-DNA methyltransferase may be a predictive factor of resistance to cyclophosphamide) [Mattern 1998]; medicine (the enzyme is important in cellular resistance to certain alkylating antitumor agents such as the methylating drug temozolomide. Cisplatin is able to decrease enzyme levels in Jurkat cells, probably via the inhibition of gene transcription. The clinical efficiacy of triazene compounds might be improved by combination with cisplatin using appropriate doses and schedules of administration) [D'Atri 2000]; medicine (the efficiacy of 6-O-benzylguanine as a chemomodulator depends on the extent of depletion of 6-O-methylguanine DNA methyltransferase in normal tissues and the optimal therapeutic index for combination of 6-O-benzylguanine and 1,3-bis(2-chloroethyl)-1-nitrosourea therapy should be achieved by depleting 6-O-methylguanine DNA methyltransferase in the target tumor for 24 h with minimal depletion in normal tissues) [Kreklau 2001]; medicine (DNA hypermethylation and silencing of MGMT are frequent and rather early events in esophageal squamous cell carcinogenesis. Hypermethylation and inactivation of MGMT may be prevented or reversed by dietary polyphenols, (-)-epigallocatechin-3-gallate and genistein, for the prevention of carcinogenesis) [Fang 2005a]; medicine (O4-benzylfolic acid is 30times more active than O6-benzylguanine against the wild-type alkyltransferase, inactivation of P140K mutant alkyltransferase. Inhibitor shows promise as an agent for possible tumor-selective alkyltransferase inactivation superior toO6-benzylguanine as a chemotherapy adjuvant) [Nelson 2004]; medicine (clonal selection of AGT mutants during trteatment with O6-benzylguanine plus an alkylator may produce resistance to this intervention in clinical settings) [Bacolod 2004]; analysis (strategy of loop insertion to alter enzyme specificity shall be general and applicable to other classes of proteins, the isolated AGT mutant can be applied in molecular imaging, where the mutant and parental AGTs are used to label two different AGT fusion proteins with different fluorophores in the same living cell or in vitro, allows establishment of fluorescence-based assays to detect protein-protein interactions and measure enzymatic activities) [Heinis 2006]; analysis (N-terminal domain plays a critical structural role in maintaining an active configuration of the C-terminal domain, N-hAGT and C-hAGT domains can protect from N-methyl-N'-nitro-N-nitrosoguanidine in Escherichia coli GWR-109 cells) [Fang 2005b]
Application in Homo sapiens: medicine (combining cisplatin and temozolomide is based on the potential for improved antitumour activity, combination is well tolerated in children and adolescents, generating no toxicity greater than that of the single agents) [Geoerger 2005]; medicine (inhibition of tumor suppressor p53 by RNAi is accompanied by down-regulation of MGMT gene expression, but is not associated with a discernible change in the pattern of MGMT promoter methylation) [Blough 2007]; medicine (AGT-DNA cross-linking is a likely mechanism of 1,2,3,4-diepoxybutane-mediated cytotoxicity in cells expressing this important repair protein) [Loeber 2006]; medicine (even slight alterations in the active site pocket of AGT do not prevent its ability to protect cells from alkylating agents, can block the paradoxical enhancement of the genotoxicity of the larger alpha,omega-dihaloalkanes by reducing the reaction with Cys145) [Liu 2007]; analysis (ability to specifically label AGT fusion proteins in the presence of endogenous AGT, after brief incubation of the cells with a small-molecule inhibitor, may significantly broaden the scope of application of AGT fusion proteins for studying protein function in living cells) [Juillerat 2005]; medicine (alkyltransferase activity in tumors protects them from therapeutic agents such as temozolomide and N,N'-bis(2-chloroethyl)-N-nitrosourea, polymorphisms in the AGT gene) [Sabharwal 2006]; medicine (cigarette smoking not only induces O6-alkylguanine lesions, it inhibits the repair of these adducts by MGMT, O6-alkylguanine adducts are well established carcinogenic lesions and decreased repair of such lesions may increase susceptibility to lung cancer in smokers) [Povey 2006]; medicine (temozolomide appears to be a good candidate for use in conjunction with hyperthermia for regional chemotherapy of melanoma) [Pagani 2007]; molecular biology (modest binding cooperativity and high binding densities of AGT are adaptations that allow the enzyme to efficiently search for lesions in the context of chromatin remodeling and DNA replication) [Rasimas 2007]; medicine (MGMT can modulate cytotoxicity of camptothecin-derived topoisomerase I inhibitors, MGMT overexpression reveals more resistance to 1,3-bis(2-chloroethyl)-1-nitrosourea, camptothecin, 7-ethyl-10-hydrocamptothecin and topotecan, alteration of MGMT expression coincides with camptothecin-induced cell death and poly(ADP-ribose) polymerase cleavage) [Kuo 2006]; medicine (highly significant correlation between AGT protein expression assessed by immunohistochemistry and AGT activity assessed by HPLC, marginal statistically significant correlation between immunohistochemistry and real-time methylation-specific PCR, and no significant correlation between AGT protein activity assessed by HPLC versus real-time methylation-specific PCR. Cross-tabulation of immunohistochemistry and real-time methylation-specific PCR data based on prognostic groups shows no significant relationship, suggesting that one assay cannot be used interchangeably for another, thus the results cannot be used to guide glioma therapy decisions) [Maxwell 2006]
Application in Homo sapiens: analysis (overexpression of human MGMT provides protection against the toxic effects of N-methyl-N'-nitro-N-nitrosoguanidine) [Pearson 2005]; drug development (highly effective inactivation of MGMT by an oligodeoxyribonucleotide containing O6-(4-bromothenyl)guanine suggests that such oligodeoxyribonucleotides might have therapeutic applications if problems of delivery can be addressed) [Shibata 2006]; medicine (inhibition of tumour MGMT by pseudosubstrates to overcome tumour resistance is under clinical evaluation, MGMT overexpression in haematopoietic stems cells has been shown to protect normal cells against the myelosuppressive effects of chemotherapy) [Verbeek 2008]; medicine (MGMT can confer resistance to the cancer chemotherapeutic effects of the class of DNA damaging drugs, inactivation of MGMT is thus a practical approach to improving the efficacy of such agents) [McMurry 2007]; diagnostics (introduction of the MS-MLPA assay may not only be helpful for predicting response of gliomas to temozolomide, but may also facilitate tailor-made treatment with other chemotherapeutic agents for a variety of tumors) [Jeuken 2007]; medicine (the combination of high thymidylate synthase and low O6-methylguanine-DNA methyltransferase expression is a significant predictor of a poor response to fluoropyrimidine treatment) [Nakajima 2008]; medicine (MGMT is a factor of chemoresistance to alkylating drugs in anaplastic ependymomas) [Buccoliero 2008]; medicine (determination of MGMT in peripheral blood mononuclear cells can identify patients at greatest risk of toxicity with O6-alkylating agent chemotherapy or who are suitable for dose intensification, MGMT protects against the toxic effects of O6-alkylating agents) [Sabharwal 2011]; medicine (the enzyme protein expression is an unfavorable prognostic factor for patients with gliosarcoma) [Lin 2012]; medicine (a deficient enzyme status in pancreatic neuroendocrine tumors is not associated with a better response to temozolomide-based chemotherapy and cannot be used as a predictive marker to lead treatment decisions) [Girot 2017]; medicine (a larger number of methylated CpG sites in the enzyme promoter region is associated with a favorable outcome of medulloblastoma) [Kurimoto 2017]; medicine (the enzyme methylation status is associated with longer survival in female patients compared with unmethylated females) [Franceschi 2018]

References:
[Terashima 1997] Terashima, I.; Kawate, H.; Sakumi, K.; Sekiguchi, M.; Kohda, K. Substrate specificity of human O6-methylguanine-DNA methyltransferase for O6-benzylguanine derivatives in oligodeoxynucleotides (1997), Chem. Res. Toxicol., 10, 1234-1239.
[Inoue 2000] Inoue, R.; Abe, M.; Nakabeppu, Y.; Sekiguchi, M.; Mori, T.; Suzuki, T. Characterization of human polymorphic DNA repair methyltransferase (2000), Pharmacogenetics, 10, 59-66.
[Chan 1993] Chan, C.L.; Wu, Z.; Ciardelli, T.; Eastman, A.; Bresnick, E. Kinetic and DNA-binding properties of recombinant human O6-methylguanine-DNA methyltransferase (1993), Arch. Biochem. Biophys., 300, 193-200.
[Roy 1995] Roy, R.; Shiota, S.; Kennel, S.J.; Raha, R.; von Wronski, M.; Brent, T.P.; Mitra, S. A comparative study of the biochemical properties of human and mouse recombinant O6-methylguanine-DNA methyltransferases (1995), Carcinogenesis, 16, 405-411.
[Mattern 1998] Mattern, J.; Eichhorn, U.; Kaina, B.; Volm, M. O6-Methylguanine-DNA methyltransferase activity and sensitivity to cyclophosphamide and cisplatin in human lung tumor xenografts (1998), Int. J. Cancer, 77, 919-922.
[D'Atri 2000] D'Atri, S.; Graziani, G.; Lacal, P.M.; Nistico, V.; Gilberti, S.; Faraoni, I.; Watson, A.J.; Bonmassar, E.; Margison, G.P. Attenuation of O(6)-methylguanine-DNA methyltransferase activity and mRNA levels by cisplatin and temozolomide in jurkat cells (2000), J. Pharmacol. Exp. Ther., 294, 664-671.
[Kreklau 2001] Kreklau, E.L.; Liu, N.; Li, Z.; Cornetta, K.; Erickson, L.C. Comparison of single- versus double-bolus treatments of O6-benzylguanine for depletion of O6-methylguanine DNA methyltransferase (MGMT) activity in vivo: development of a novel fluorometric oligonucleotide assay for measurement of MGMT activity (2001), J. Pharmacol. Exp. Ther., 297, 524-530.
[Koike 1990] Koike, G.; Maki, H.; Takeya, H.; Hayakawa, H.; Sekiguchi, M. Purification, structure, and biochemical properties of human O6-methylguanine-DNA methyltransferase (1990), J. Biol. Chem., 265, 14754-14762.
[Rasimas 2003a] Rasimas, J.J.; Kanugula, S.; Dalessio, P.M.; Ropson, I.J.; Fried, M.G.; Pegg, A.E. Effects of zinc occupancy on human O6-alkylguanine-DNA alkyltransferase (2003), Biochemistry, 42, 980-990.
[Baumann 2004] Baumann, R.P.; Shyam, K.; Penketh, P.G.; Remack, J.S.; Brent, T.P.; Sartorelli, A.C. 1,2-Bis(methylsulfonyl)-1-(2-chloroethyl)-2-[(methylamino)carbonyl]hydrazine (VNP40101M): II. Role of O6-alkylguanine-DNA alkyltransferase in cytotoxicity (2004), Cancer Chemother. Pharmacol., 53, 288-295.
[Liu 2004] Liu, L.; Williams, K.M.; Guengerich, F.P.; Pegg, A.E. O6-Alkylguanine-DNA alkyltransferase has opposing effects in modulating the genotoxicity of dibromomethane and bromomethyl acetate (2004), Chem. Res. Toxicol., 17, 742-752.
[Fang 2005a] Fang, M.Z.; Jin, Z.; Wang, Y.; Liao, J.; Yang, G.Y.; Wang, L.D.; Yang, C.S. Promoter hypermethylation and inactivation of O6-methylguanine-DNA methyltransferase in esophageal squamous cell carcinomas and its reactivation in cell lines (2005), Int. J. Oncol., 26, 615-622.
[Nelson 2004] Nelson, M.E.; Loktionova, N.A.; Pegg, A.E.; Moschel, R.C. 2-Amino-O4-benzylpteridine derivatives: potent inactivators of O6-alkylguanine-DNA alkyltransferase (2004), J. Med. Chem., 47, 3887-3891.
[Bacolod 2004] Bacolod, M.D.; Johnson, S.P.; Pegg, A.E.; Dolan, M.E.; Moschel, R.C.; Bullock, N.S.; Fang, Q.; Colvin, O.M.; Modrich, P.; Bigner, D.D.; Friedman, H.S. Brain tumor cell lines resistant to O6-benzylguanine/1,3-bis(2-chloroethyl)-1-nitrosourea chemotherapy have O6-alkylguanine-DNA alkyltransferase mutations (2004), Mol. Cancer Ther., 3, 1127-1135.
[Heinis 2006] Heinis, C.; Schmitt, S.; Kindermann, M.; Godin, G.; Johnsson, K. Evolving the substrate specificity of O6-alkylguanine-DNA alkyltransferase through loop insertion for applications in molecular imaging (2006), ACS Chem. Biol., 1, 575-584.
[Fang 2005b] Fang, Q.; Kanugula, S.; Pegg, A.E. Function of domains of human O6-alkylguanine-DNA alkyltransferase (2005), Biochemistry, 44, 15396-15405.
[Geoerger 2005] Geoerger, B.; Vassal, G.; Doz, F.; OQuigley, J.; Wartelle, M.; Watson, A.J.; Raquin, M.A.; Frappaz, D.; Chastagner, P.; Gentet, J.C.; Rubie, H.; Couanet, D.; Geoffray, A.; Djafari, L.; Margison, G.P.; Pein, F. Dose finding and O6-alkylguanine-DNA alkyltransferase study of cisplatin combined with temozolomide in paediatric solid malignancies (2005), Br. J. Cancer, 93, 529-537.
[Blough 2007] Blough, M.D.; Zlatescu, M.C.; Cairncross, J.G. O6-methylguanine-DNA methyltransferase regulation by p53 in astrocytic cells (2007), Cancer Res., 67, 580-584.
[Loeber 2006] Loeber, R.; Rajesh, M.; Fang, Q.; Pegg, A.E.; Tretyakova, N. Cross-linking of the human DNA repair protein O6-alkylguanine DNA alkyltransferase to DNA in the presence of 1,2,3,4-diepoxybutane (2006), Chem. Res. Toxicol., 19, 645-654.
[Liu 2007] Liu, L.; Watanabe, K.; Fang, Q.; Williams, K.M.; Guengerich, F.P.; Pegg, A.E. Effect of alterations of key active site residues in O6-alkylguanine-DNA Alkyltransferase on its ability to modulate the genotoxicity of 1,2-dibromoethane (2007), Chem. Res. Toxicol., 20, 155-163.
[Juillerat 2005] Juillerat, A.; Heinis, C.; Sielaff, I.; Barnikow, J.; Jaccard, H.; Kunz, B.; Terskikh, A.; Johnsson, K. Engineering substrate specificity of O6-alkylguanine-DNA alkyltransferase for specific protein labeling in living cells (2005), Chembiochem, 6, 1263-1269.
[Sabharwal 2006] Sabharwal, A.; Middleton, M.R. Exploiting the role of O6-methylguanine-DNA-methyltransferase (MGMT) in cancer therapy (2006), Curr. Opin. Pharmacol., 6, 355-363.
[Povey 2006] Povey, A.C.; ODonnell, P.; Barber, P.; Watson, M.; Margison, G.P.; Santibanez Koref, M.F. Smoking is associated with a decrease of O6-alkylguanine-DNA alkyltransferase activity in bronchial epithelial cells (2006), Int. J. Cancer, 119, 463-466.
[Schwarzl 2005] Schwarzl, S.M.; Smith, J.C.; Kaina, B.; Efferth, T. Molecular modeling of O6-methylguanine-DNA methyltransferase mutant proteins encoded by single nucleotide polymorphisms (2005), Int. J. Mol. Med., 16, 553-557.
[Pagani 2007] Pagani, E.; Falcinelli, S.; Pepponi, R.; Turriziani, M.; Caporaso, P.; Caporali, S.; Bonmassar, E.; DAtri, S. Combined effect of temozolomide and hyperthermia on human melanoma cell growth and O6-methylguanine-DNA methyltransferase activity (2007), Int. J. Oncol., 30, 443-451.
[Zang 2005] Zang, H.; Fang, Q.; Pegg, A.E.; Guengerich, F.P. Kinetic analysis of steps in the repair of damaged DNA by human O6-alkylguanine-DNA alkyltransferase (2005), J. Biol. Chem., 280, 30873-30881.
[Rasimas 2007] Rasimas, J.J.; Kar, S.R.; Pegg, A.E.; Fried, M.G. Interactions of human O6-alkylguanine-DNA alkyltransferase (AGT) with short single-stranded DNAs (2007), J. Biol. Chem., 282, 3357-3366.
[Kuo 2006] Kuo, C.C.; Liu, J.F.; Chang, J.Y. DNA repair enzyme, O6-methylguanine DNA methyltransferase, modulates cytotoxicity of camptothecin-derived topoisomerase I inhibitors (2006), J. Pharmacol. Exp. Ther., 316, 946-954.
[Maxwell 2006] Maxwell, J.A.; Johnson, S.P.; Quinn, J.A.; McLendon, R.E.; Ali-Osman, F.; Friedman, A.H.; Herndon, J.E.; Bierau, K.; Bigley, J.; Bigner, D.D.; Friedman, H.S. Quantitative analysis of O6-alkylguanine-DNA alkyltransferase in malignant glioma (2006), Mol. Cancer Ther., 5, 2531-2539.
[Pearson 2005] Pearson, S.J.; Ferguson, J.; Santibanez-Koref, M.; Margison, G.P. Inhibition of O6-methylguanine-DNA methyltransferase by an alkyltransferase-like protein from Escherichia coli (2005), Nucleic Acids Res., 33, 3837-3844.
[Shibata 2006] Shibata, T.; Glynn, N.; McMurry, T.B.; McElhinney, R.S.; Margison, G.P.; Williams, D.M. Novel synthesis of O6-alkylguanine containing oligodeoxyribonucleotides as substrates for the human DNA repair protein, O6-methylguanine DNA methyltransferase (MGMT) (2006), Nucleic Acids Res., 34, 1884-1891.
[Gronemeyer 2006] Gronemeyer, T.; Chidley, C.; Juillerat, A.; Heinis, C.; Johnsson, K. Directed evolution of O6-alkylguanine-DNA alkyltransferase for applications in protein labeling (2006), Protein Eng. Des. Sel., 19, 309-316.
[Verbeek 2008] Verbeek, B.; Southgate, T.D.; Gilham, D.E.; Margison, G.P. O6-Methylguanine-DNA methyltransferase inactivation and chemotherapy (2008), Br. Med. Bull., 85, 17-33.
[McMurry 2007] McMurry, T.B. MGMT inhibitors--The Trinity College-Paterson Institute experience, a chemists perception (2007), DNA Repair, 6, 1161-1169.
[Jeuken 2007] Jeuken, J.W.; Cornelissen, S.J.; Vriezen, M.; Dekkers, M.M.; Errami, A.; Sijben, A.; Boots-Sprenger, S.H.; Wesseling, P. MS-MLPA: an attractive alternative laboratory assay for robust, reliable, and semiquantitative detection of MGMT promoter hypermethylation in gliomas (2007), Lab. Invest., 87, 1055-1065.
[Quiros 2010] Quiros, S.; Roos, W.P.; Kaina, B. Processing of O6-methylguanine into DNA double-strand breaks requires two rounds of replication whereas apoptosis is also induced in subsequent cell cycles (2010), Cell Cycle, 9, 168-178.
[Nakajima 2008] Nakajima, T.; Yamada, Y.; Shimoda, T.; Matsubara, J.; Kato, K.; Hamaguchi, T.; Shimada, Y.; Okayama, Y.; Oka, T.; Shirao, K. Combination of O6-methylguanine-DNA methyltransferase and thymidylate synthase for the prediction of fluoropyrimidine efficacy (2008), Eur. J. Cancer, 44, 400-407.
[Fang 2009] Fang, Q.; Kanugula, S.; Tubbs, J.L.; Tainer, J.A.; Pegg, A.E. Repair of O4-alkylthymine by O6-alkylguanine-DNA alkyltransferases (2009), J. Biol. Chem., 285, 8185-8195.
[Buccoliero 2008] Buccoliero, A.M.; Castiglione, F.; Rossi Degl‘Innocenti, D.; Paglierani, M.; Maio, V.; Gheri, C.F.; Garbini, F.; Moncini, D.; Taddei, A.; Sardi, I.; Sanzo, M.; Giordano, F.; Mussa, F.; Genitori, L.; Taddei, G.L. O6-methylguanine-DNA-methyltransferase in recurring anaplastic ependymomas: PCR and immunohistochemistry (2008), J. Chemother., 20, 263-268.
[Sabharwal 2011] Sabharwal, A.; Waters, R.; Danson, S.; Clamp, A.; Lorigan, P.; Thatcher, N.; Margison, G.P.; Middleton, M.R. Predicting the myelotoxicity of chemotherapy: the use of pretreatment O6-methylguanine-DNA methyltransferase determination in peripheral blood mononuclear cells (2011), Melanoma Res., 21, 502-508.
[Zhong 2010] Zhong, Y.; Huang, Y.; Huang, Y.; Zhang, T.; Ma, C.; Zhang, S.; Fan, W.; Chen, H.; Qian, J.; Lu, D. Effects of O6-methylguanine-DNA methyltransferase (MGMT) polymorphisms on cancer: a meta-analysis (2010), Mutagenesis, 25, 83-95.
[Remington 2009] Remington, M.; Chtchetinin, J.; Ancheta, K.; Nghiemphu, P.L.; Cloughesy, T.; Lai, A. The L84F polymorphic variant of human O6-methylguanine-DNA methyltransferase alters stability in U87MG glioma cells but not temozolomide sensitivity (2009), Neuro-oncology, 11, 22-32.
[Lin 2012] Lin, J.W.; Wu, Y.T.; Chang, I.W. The prognostic impact of O6-methylguanine DNA methyltransferase and epidermal growth factor receptor expressions on primary gliosarcoma: a clinicopathologic and immunohistochemical study of seven cases at a single institution (2012), Indian J. Pathol. Microbiol., 54, 683-687.
[Skorvaga 1998] Skorvaga, M.; Raven, N.D.; Margison, G.P. Thermostable archaeal O6-alkylguanine-DNA alkyltransferases (1998), Proc. Natl. Acad. Sci. USA, 95, 6711-6715.
[Chahal 2012] Chahal, M.; Abdulkarim, B.; Xu, Y.; Guiot, M.C.; Easaw, J.C.; Stifani, N.; Sabri, S. O6-Methylguanine-DNA methyltransferase is a novel negative effector of invasion in glioblastoma multiforme (2012), Mol. Cancer Ther., 11, 2440-2450.
[Senthong 2013] Senthong, P.; Millington, C.L.; Wilkinson, O.J.; Marriott, A.S.; Watson, A.J.; Reamtong, O.; Eyers, C.E.; Williams, D.M.; Margison, G.P.; Povey, A.C. The nitrosated bile acid DNA lesion O6-carboxymethylguanine is a substrate for the human DNA repair protein O6-methylguanine-DNA methyltransferase (2013), Nucleic Acids Res., 41, 3047-3055.
[Kishida 2012] Kishida, Y.; Natsume, A.; Toda, H.; Toi, Y.; Motomura, K.; Koyama, H.; Matsuda, K.; Nakayama, O.; Sato, M.; Suzuki, M.; Kondo, Y.; Wakabayashi, T. Correlation between quantified promoter methylation and enzymatic activity of O6-methylguanine-DNA methyltransferase in glioblastomas (2012), Tumour Biol., 33, 373-381.
[Thirumal Kumar 2019] Thirumal Kumar, D.; Mendonca, E.; Priyadharshini Christy, J.; George Priya Doss, C.; Zayed, H. A computational model to predict the structural and functional consequences of missense mutations in O6-methylguanine DNA methyltransferase (2019), Adv. Protein Chem. Struct. Biol., 115, 351-369 .
[Girot 2017] Girot, P.; Dumars, C.; Mosnier, J.F.; Muzellec, L.; Senellart, H.; Foubert, F.; Caroli-Bosc, F.X.; Cauchin, E.; Regenet, N.; Matysiak-Budnik, T.; Touchefeu, Y. Short article Evaluation of O6-methylguanine-DNA methyltransferase as a predicting factor of response to temozolomide-based chemotherapy in well-differentiated metastatic pancreatic neuroendocrine tumors (2017), Eur. J. Gastroenterol. Hepatol., 29, 826-830 .
[Kurimoto 2017] Kurimoto, T.; Kondo, A.; Ogino, I.; Fujimura, J.; Arakawa, A.; Arai, H.; Shimizu, T. Effect of O6-methylguanine-DNA methyltransferase methylation in medulloblastoma (2017), Mol. Clin. Oncol., 7, 1107-1111 .
[Franceschi 2018] Franceschi, E.; Tosoni, A.; Minichillo, S.; Depenni, R.; Paccapelo, A.; Bartolini, S.; Michiara, M.; Pavesi, G.; Urbini, B.; Crisi, G.; Cavallo, M.A.; Tosatto, L.; Dazzi, C.; Biasini, C.; Pasini, G.; Balestrini, D.; Zanelli, F.; Ramponi, V.; Fioravanti, A.; Giombelli, E.; De Biase, D.; Baruzzi, A. The prognostic roles of gender and O6-methylguanine-DNA methyltransferase methylation status in glioblastoma patients The female power (2018), World Neurosurg., 112, e342-e347 .